Relations of Homo sapiens CKMT2 in INOH, through Pathway Commons
The pairs below are inferred automatically from reactions and complexes. Any citations are for those, not for the pair itself. Where INOH names a whole class, such as kinases, every member is listed, tested or not.

CKMT2 controls consumption of ADP.
CKMT2 controls production of ATP.